# 4-(N-Maleimido)benzyltrimethylammonium iodide
KEGG compound C13677
Also called: MBTA

Properties
- Formula: C14H17N2O2. I
- Exact mass: 372.0335
- Mol weight: 372.2015

Cross-references
- CAS: 40748-21-8
- PubChem: 586269
- ChEBI: 34381
- NIKKAJI: J1.301.550C
